Compound: 3-(Uracil-1-yl)-L-alanine
KEGG compound C03584
Also called: Willardiine

Properties:
- Formula: C7H9N3O4
- Exact mass: 199.0593
- Mol weight: 199.16

Reactions:
- O-Acetyl-L-serine + Uracil <=> 3-(Uracil-1-yl)-L-alanine + Acetate (R03131, EC 2.5.1.53)

Cross-references:
- CAS: 21416-43-3
- PubChem: 6375
- KNApSAcK: C00001399
- PDB-CCD: HWD[PDBj]
- NIKKAJI: J15.977H
